2,6-diaminohexanoic acid (4-(5-fluorobenzothiazol-2-yl)-2-methylphenyl)amide
Rattus norvegicus, Comparative Toxicogenomics Database, MeSH C446999

2,6-diaminohexanoic acid (4-(5-fluorobenzothiazol-2-yl)-2-methylphenyl)amide results in increased expression of protein:
- Ifng, Il1b, Il4, Il5, Tnf (PMID 23143926)
